Regulon: DVU1760 regulon
Species: Desulfovibrio vulgaris Hildenborough
Database: RegPrecise 3
Regulator family: TetR
Regulator locus tag: DVU1760
Regulog: DVU1760 - Desulfovibrionales
Regulator type: Transcription factor
Size: 2 genes in 2 operons
Method: comparative genomics reconstruction; positions are relative to the first gene's start codon

Regulated operons:
- DVU1762. Sites: CTTGACCAAGTGGTCAAT at -240 (score 6.3); CTTGACCGTATGGTCAAC at -222 (score 6.3). Genes: DVU1762: membrane protein, putative.
- DVU1760. Sites: GTTGACCATACGGTCAAG at -44 (score 6.3); ATTGACCACTTGGTCAAG at -26 (score 6.3). Genes: DVU1760: Transcriptional regulator, TetR family.
